# retinoid X receptor gamma
KEGG ortholog K08526
Symbol: RXRG, NR2B3

Pathways
- PPAR signaling pathway (map03320)
- Th17 cell differentiation (map04659)
- map04900 (map04900)
- Thyroid hormone signaling pathway (map04919)
- Adipocytokine signaling pathway (map04920)
- Parathyroid hormone synthesis, secretion and action (map04928)
- Pathways in cancer (map05200)
- Transcriptional misregulation in cancer (map05202)
- Chemical carcinogenesis - receptor activation (map05207)
- Thyroid cancer (map05216)
- Small cell lung cancer (map05222)
- Non-small cell lung cancer (map05223)
- Gastric cancer (map05226)
- Lipid and atherosclerosis (map05417)

Functional classification
- KEGG Orthology (KO) > Brite Hierarchies > Protein families: genetic information processing > Transcription factors
- KEGG Orthology (KO) > Brite Hierarchies > Protein families: signaling and cellular processes > Nuclear receptors
- Transcription factors > Eukaryotic type > Zinc finger > Cys4 hepatocyte nuclear factor 4-like
- Nuclear receptors > 2. Hepatocyte nuclear factor 4 like > 2B. Retinoid X receptor (RXR)

Genes in model organisms
- Homo sapiens (human): RXRG
- Mus musculus (house mouse): Rxrg
- Rattus norvegicus (rat): Rxrg
- Danio rerio (zebrafish): rxrgb

Cross-references
- GO: 0004886

References
- Leid M et al. Purification, cloning, and RXR identity of the HeLa cell factor with which RAR or TR heterodimerizes to bind target sequences efficiently. Cell 68:377-95 (1992) PMID:1310259
- Lefebvre P et al. Retinoid X receptors: common heterodimerization partners with distinct functions. Trends Endocrinol Metab 21:676-83 (2010) doi:10.1016/j.tem.2010.06.009
